A compound

Properties
- Formula: C33H34N4O6
- Exact mass: 582.2478
- Mol weight: 582.64

Reactions
- Heme + 3 Reduced acceptor + 3 Oxygen <=> this compound + CO + Fe2+ + 3 Acceptor + 3 H2O (R11817, EC 1.14.99.58)

Pathways
- Porphyrin metabolism (map00860)

The compound described above: Biliverdin-IX-beta
KEGG compound C21724

Cross-references
- PubChem: 350078301
